Pathway: pyridoxine 5'-phosphate biosynthesis
Organism: Wolbachia sp. subsp. Drosophila simulans (strain wRi)

Class: Cofactor biosynthesis

Sub-pathway: pyridoxine 5'-phosphate from D-erythrose 4-phosphate
Step 5 of 5: Pyridoxine 5'-phosphate synthase, gene pdxJ (WRi_000550), UniProt C0R576, EC 2.6.99.2
  3-amino-2-oxopropyl phosphate + 1-deoxy-D-xylulose 5-phosphate = pyridoxine 5'-phosphate + phosphate + 2 H2O + H(+) [RHEA:15265]
  Location: Cytoplasm
  Evidence for the pathway: by sequence model
